Possible Homo sapiens genes, matched automatically to the figure's text: BCR, CD79A, CD79B, ARF1, SYK

Caption: a Upon BCR activation, first the myristoylated SFK Lyn is recruited to the lipid raft domains of the plasma membrane containing the BCR, dephosphorylated Lyn at Y507 leads to its activation and autophosphorylation at Y396. This leads to the phosphorylation and activation of BTK at Y551 and Y223. Second, myristoylated HGAL is also recruited to the plasma membrane and phosphorylated thereby enhancing BCR signaling by stimulating SYK, BTK and the release of Ca++ ions from the endoplasmic reticulum via the inositol-3-phosphate ion channel receptor (IP3R). Altogether these early signaling events lead to transcription activation by c-Myc, P-ERK, NFκB, and CREB. b The NMT inhibitor PCLX-001 prevents the myristoylation of Lyn-SFK (as well as other SFKs not shown in this model), HGAL and Arf1 thereby impeding the proper membrane targeting and function of these proteins. PCLX-001 treatment impedes calcium homeostasis by reducing the BCR mediated Ca++ release from the ER and increasing basal Ca++ levels in cells in addition to promote the degradation of both myristoylated (Lyn, HGAL, Arf1) and, surprisingly, non-myristoylated proteins (NFκB, P-ERK, c-Myc and CREB), some via the ubiquitin-proteasome pathway thereby further abrogating downstream BCR signaling and increasing ER stress leading to apoptosis and cell death.
Paper: Targeting N-myristoylation for therapy of B-cell lymphomas. Erwan Beauchamp, et al. Nat Commun. 2020;11:5348. PMC7582192, F5
Pathway figure: Targeting N-myristoylation for therapy of B-cell lymphomas
